GNG12-AS1 (Homo sapiens): relations recorded in Comparative Toxicogenomics Database

GNG12-AS1 is affected by O-methyleugenol [PMID 32234424]; aflatoxin B1 [PMID 32234424]; benzo[a]pyrene [PMID 32234424]; benzo[e]pyrene [PMID 30157460]; bisphenol A [PMID 31601247]; fulvestrant [PMID 31601247]; methapyrilene [PMID 30157460]; propofol [PMID 35238236]; sunitinib [PMID 31533062].